Caption: Predicted metabolic network diagram of key flavor metabolites based on the KEGG database, where compounds marked in red and black represent the identified key metabolic pathways and metabolites, respectively. (For interpretation of the references to colour in this figure legend, the reader is referred to the web version of this article.)
Paper: Comparative study on flavor metabolites in different components of dried chili and fermented chili: whole chili, chili pericarp and chili seed. Ling Chen, et al. Food Chem X. 2025 Dec;32(NA). PMC12723054, F9
Pathway figure: Predicted metabolic network diagram of key flavor metabolites based on the KEGG database, where compounds marked in red and black represent the identified key metabolic pathways and metabolites, respectively
